Relations of Homo sapiens ACOT4 in PhosphoSitePlus, through Pathway Commons

ACOT4 has its phosphorylation controlled by AKT1 [PMID 33148467].